tris(4-chlorophenyl)methanol
Rattus norvegicus, Comparative Toxicogenomics Database, MeSH C104274

Interactions in context:
- tris(4-chlorophenyl)methanol binds to and results in decreased activity of AR protein (PMID 10448550)
